Organism: Rhodopseudomonas palustris (strain ATCC BAA-98 / CGA009)

Sub-pathway: CMP-3-deoxy-D-manno-octulosonate from 3-deoxy-D-manno-octulosonate and CTP
Step 1 of 1: 3-deoxy-manno-octulosonate cytidylyltransferase, gene kdsB (RPA3694), UniProt Q6N3J9, EC 2.7.7.38
  3-deoxy-alpha-D-manno-oct-2-ulosonate + CTP = CMP-3-deoxy-beta-D-manno-octulosonate + diphosphate [RHEA:23448]
  Location: Cytoplasm
  Function: Activates KDO (a required 8-carbon sugar) for incorporation into bacterial lipopolysaccharide in Gram-negative bacteria.
  Evidence for the pathway: by sequence model

Pathway: CMP-3-deoxy-D-manno-octulosonate biosynthesis (nucleotide-sugar biosynthesis) in Rhodopseudomonas palustris (strain ATCC BAA-98 / CGA009).
